# Carmegliptin (USAN/INN)
KEGG drug D08631

[Properties]
* Formula: C20H28FN3O3
* Exact mass: 377.2115
* Mol weight: 377.45

[Efficacy]
* Antidiabetic, Dipeptidyl peptidase-4 (DPP-4) inhibitor

[Targets]
* DPP4 (CD26)

[Pathways of the targets]
* Protein digestion and absorption (hsa04974)

[Class]
* Antidiabetic agent
* DG02044  Hypoglycemic agent
* DG01601  DPP-4 inhibitor

[Classification]
* Drug groups > Antidiabetic agent > DG02044  Hypoglycemic agent > DG01601  DPP-4 inhibitor > DG01281  Carmegliptin
* Target-based classification of drugs > Peptidases and inhibitors > Serine peptidases > Prolyl oligopeptidase family > DPP4 (CD26)

[Comment]
* Treatment of type 2 diabetes
* Chemical structure group: DG01281

[Cross-references]
* CAS: 813452-18-5
* PubChem: 96025315
* PDB-CCD: B1Q[PDBj]
* LigandBox: D08631
